Pathway: UMP biosynthesis via de novo pathway
Organism: Bartonella bacilliformis (strain ATCC 35685 / KC583 / Herrer 020/F12,63)

Class: Pyrimidine metabolism

Sub-pathway: (S)-dihydroorotate from bicarbonate
Step 1 of 3: Carbamoyl phosphate synthase small chain, gene carA (BARBAKC583_0972), UniProt A1UTE8, EC 6.3.5.5
  hydrogencarbonate + L-glutamine + 2 ATP + H2O = carbamoyl phosphate + L-glutamate + 2 ADP + phosphate + 2 H(+) [RHEA:18633]
  L-glutamine + H2O = L-glutamate + NH4(+) [RHEA:15889]
  Evidence for the pathway: by sequence model
Step 2 of 3: Aspartate carbamoyltransferase catalytic subunit, gene pyrB (BARBAKC583_0839), UniProt A1UT24, EC 2.1.3.2
  carbamoyl phosphate + L-aspartate = N-carbamoyl-L-aspartate + phosphate + H(+) [RHEA:20013]
  Evidence for the pathway: by sequence model

Sub-pathway: orotate from (S)-dihydroorotate (quinone route)
Step 1 of 1: Dihydroorotate dehydrogenase (quinone), gene pyrD (BARBAKC583_0293), UniProt A1URL3, EC 1.3.5.2
  (S)-dihydroorotate + a quinone = orotate + a quinol [RHEA:30187]
  Cofactors: FMN
  Location: Cell membrane; Peripheral membrane protein
  Evidence for the pathway: by sequence model

Sub-pathway: UMP from orotate
Step 1 of 2: Orotate phosphoribosyltransferase, gene pyrE (BARBAKC583_0469), UniProt A1US32, EC 2.4.2.10
  orotidine 5'-phosphate + diphosphate = orotate + 5-phospho-alpha-D-ribose 1-diphosphate [RHEA:10380]
  Cofactors: Mg(2+)
  Evidence for the pathway: by sequence model
